ferulate and sinapate biosynthesis

Organism: Arabidopsis thaliana
Source: AraCyc PMN 17

Identifier: PWY-5168
Pathway class: Cinnamate Biosynthesis
References: PMID 11960740, 14503002, 8972602, 11429408, 11967091, 12381722, 15161961, 10430877, 10468559, 14729911, 9721273

Summary:
Supporting evidence for this pathway in Arabidopsis thaliana col: Enzyme(s) that catalyzes one or more of the key reactions in this pathway were predicted in Arabidopsis thaliana col. Summary from MetaCyc: General Background The formation of the free hydroxycinnamic acids such as caffeate, ferulate and sinapate has long been thought to derive through a series of hydroxylation and methylation reactions at the phenolic ring of cinnamic acid (free phenylpropanoid acid biosynthesis). However, intensive research directed towards the biosynthesis of phenylpropanoids has led to a significant change of the layout and interconnectivity of this central pathway (phenylpropanoid biosynthesis) giving rise to the biosynthesis of a vast variety of major secondary metabolites such as flavonoids, lignins, lignans, stilbenes and aurones [PMID 11960740] [PMID 14503002]. The discovery of new enzymes involved in the metabolic sequence of phenyplpropanoids caused the revision of the pathway generating ferulate and sinapate (this pathway) which constitute precursors for e.g. hydroxycinnamic esters (sinapate ester biosynthesis) the main secondary metabolites found in the mustard family [PMID 8972602]. About This Pathway The main stream in the phenylpropanoid pathway has been demonstrated to lead from p-coumarate to the various monolignols via coumaroyl-CoA and coniferyl aldehyde as the main branching intermediates (phenylpropanoid biosynthesis). The phenylpropanoid 3-hydroxylation resulting in the formation of 3,4-hydroxylated phenylpropanoids and their further metabolization has been shown to involve hydroxycinnamoyl-CoA esters as substrates [PMID 11429408] [PMID 11967091] [PMID 12381722] [PMID 15161961] whereas 5-hydroxylation and 5-methylation occur on the level of hydroxycinnamaldehydes and/or hydroxycinnamyl alcohols [PMID 10468559] [PMID 10430877]. The formation of the free phenylpropanoid acids ferulate and sinapate is catalyzed via the oxidation of the corresponding cinnamaldehydes as proposed earlier [PMID 10468559]. The gene (REF1) encoding the enzyme catalyzing the reaction, i.e. cinnamaldehyde dehydrogenase was characterized in Arabidopsis thaliana [PMID 14729911] and shown to possess both coniferyl aldehyde- and sinapyl aldehyde dehydrogenase activity. This enzymatic activity has been found earlier in bacteria where coniferyl aldehyde was converted to ferulate [PMID 9721273].

Reactions in order:
1. coniferaldehyde + a reduced [NADPH-hemoprotein reductase] + dioxygen => 5-hydroxy-coniferaldehyde + an oxidized [NADPH-hemoprotein reductase] + H2O (EC 1.14.14; RXN-1142)
   enzyme: coniferyl aldehyde 5-hydroxylase, encoded by FAH1 (AT4G36220); evidence: PMID 10468559. Note: Although ferulate is a substrate of ferulate 5-hydroxylase when the enzyme was assayed in vitro, the Km for ferulate is 1000 times higher than that of coniferaldehyde and coniferalcohol.
2. S-adenosyl-L-methionine + 5-hydroxy-coniferaldehyde => H+ + S-adenosyl-L-homocysteine + sinapaldehyde (EC 2.1.1.68; RXN-1143)
   enzyme: 5-hydroxy coniferaldehyde o-methyltransferase, encoded by OMT1 (AT5G54160); evidence: PMID 10700397, 12777055. Note: This enzyme has been shown to act as a 3'-O-methyltransferase on a variety of substrates, based both on in vitro assays and mutant phenotypes. The substrates characterized to date are quercetin [PMID 10700397, 12777055], myricetin [PMID 10700397], and caffeic acid, 5-OH-ferulic acid, 5-OH-coniferaldehyde, and 5-OH-coniferyl alcohol [PMID 12777055]. Another papers identifies the enzyme as a flavonol 3'-methyltransferase [PMID 10700397].
3. sinapaldehyde + NADP+ + H2O => 2 H+ + sinapate + NADPH (EC 1.2.1; RXN-8014)
   enzyme: sinapaldehyde dehydrogenase, encoded by ALDH2C4 (AT3G24503)
4. coniferaldehyde + NAD(P)+ + H2O => ferulate + NAD(P)H + 2 H+ (EC 1.2.1.68; RXN-1241)
   enzyme: coniferyl aldehyde dehydrogenase, encoded by ALDH2C4 (AT3G24503)

Genes (4): FAH1, OMT1, ALDH2C4, CYP84A4
